NUP205: innate immunity interactions
Curated in InnateDB. Organism: Homo sapiens.

- EED interacts with NUP205 (physical association). anti bait coimmunoprecipitation, epithelial cell, prostate gland, PMID 24457600; affinity chromatography technology, PMID 24457600
- RNF2 interacts with NUP205 (physical association). anti bait coimmunoprecipitation, epithelial cell, prostate gland, PMID 24457600; affinity chromatography technology, PMID 24457600